Relations of Homo sapiens PPY in Comparative Toxicogenomics Database, through Pathway Commons
This database curates links between chemicals and genes. Its gene-to-gene pairs are inferred by rule, often only because both genes are linked to the same chemical, so the cited papers may not show a direct effect.

PPY has its expression controlled by INS [PMID 28628672].
PPY has its state changed by ACHE [PMID 15998659, 23688862]; AKT1 [PMID 15998659, 32045588]; ANGPTL4 [PMID 15998659, 28842503]; APOA5 [PMID 15998659, 24097064]; APOC3 [PMID 15998659, 24097064]; CETP [PMID 15998659, 17931083, 25914138]; DGAT2 [PMID 15998659, 25164810, 25745068]; FADS2 [PMID 11916926, 15998659]; FASN [PMID 15998659, 18482975, 26670611]; INS [PMID 15998659]; IRS1 [PMID 10591678, 15998659]; LPL [PMID 15998659, 18698144, 22662114]; MET [PMID 15998659, 32045588]; MIR125A [PMID 15998659, 33952798]; NR1I2 [PMID 15998659, 22790967]; NR5A2 [PMID 15998659, 29515023]; PCYT1A [PMID 15998659, 18930839]; PEBP1 [PMID 15998659, 26670611]; PKM [PMID 15998659, 18482975]; PLPP6 [PMID 15998659, 18930839]; PML [PMID 15998659, 32929351]; PON1 [PMID 14996478, 15998659]; PPARA [PMID 15998659, 20404010]; PRKAA2 [PMID 15998659, 18482975]; SIRT1 [PMID 15998659, 18482975].
PPY has its state changed by SLC27A5 [PMID 15998659, 22531947]; TRIB1 [PMID 15998659, 24097064].
PPY is affected by 3-isobutyl-1-methyl-7H-xanthine [PMID 28628672]; aflatoxin B1 [PMID 30157460]; benzo[a]pyrene [PMID 27901495]; bis(2-ethylhexyl) phthalate [PMID 31163220]; bisphenol A [PMID 28628672]; cisplatin [PMID 27392435]; copper(II) sulfate [PMID 19549813]; dexamethasone [PMID 28628672]; ethyl methanesulfonate [PMID 23649840]; indometacin [PMID 28628672]; methyl methanesulfonate [PMID 23649840]; orlistat [PMID 15998659]; triglyceride [PMID 15998659]; valproic acid [PMID 29154799].